Curated chemical-gene interactions, Comparative Toxicogenomics Database
Organism: Mus musculus

Interactions in context:
- MPDZ protein affects the susceptibility to the compound (PMID 14960011)

Compound: methyl 6,7-dimethoxy-4-ethyl-beta-carboline-3-carboxylate (MeSH C034818)
